A KEGG ortholog group

Pathways:
* Renin-angiotensin system (map04614)

Functional classification:
* KEGG Orthology (KO) > Brite Hierarchies > Protein families: metabolism > Peptidases and inhibitors
* KEGG Orthology (KO) > Brite Hierarchies > Protein families: signaling and cellular processes > Exosome
* KEGG Orthology (KO) > Brite Hierarchies > Protein families: signaling and cellular processes > CD molecules
* Enzymes > 3. Hydrolases > 3.4  Acting on peptide bonds (peptidases) > 3.4.11  Aminopeptidases > 3.4.11.7  this ortholog
* Peptidases and inhibitors > Metallo peptidases > Family M1
* Exosome > Exosomal proteins > Exosomal proteins of other body fluids (saliva and urine)
* CD molecules > Proteins

Name of this ortholog: glutamyl aminopeptidase
KEGG ortholog K11141
Symbol: ENPEP, CD249
EC: 3.4.11.7

Genes in model organisms:
* Homo sapiens (human): ENPEP
* Mus musculus (house mouse): Enpep
* Drosophila melanogaster (fruit fly): CG32473, CG8773, CG8774
* Rattus norvegicus (rat): Enpep
* Danio rerio (zebrafish): enpep

References:
* Nanus DM et al. Molecular cloning of the human kidney differentiation antigen gp160: human aminopeptidase A. Proc Natl Acad Sci U S A 90:7069-73 (1993) PMID:8346219
